Ortholog: C-type lectin domain family 4 member L/M
KEGG ortholog K06563
Symbol: CLEC4L_M, DC-SIGN, CD209, CD299

Pathways:
- Virion - Human immunodeficiency virus (map03260)
- Virion - Flavivirus and Alphavirus (map03264)
- Virion - Ebolavirus, Lyssavirus and Morbillivirus (map03265)
- Virion - Lassa virus and SFTS virus (map03273)
- Phagosome (map04145)
- IgSF CAM signaling (map04517)
- C-type lectin receptor signaling pathway (map04625)
- Tuberculosis (map05152)
- Measles (map05162)

Diseases:
- Tuberculosis (H00342)
- HIV infection (H01563)

Functional classification:
- KEGG Orthology (KO) > Brite Hierarchies > Protein families: genetic information processing > Membrane trafficking
- KEGG Orthology (KO) > Brite Hierarchies > Protein families: signaling and cellular processes > Pattern recognition receptors
- KEGG Orthology (KO) > Brite Hierarchies > Protein families: signaling and cellular processes > Cell adhesion molecules
- KEGG Orthology (KO) > Brite Hierarchies > Protein families: signaling and cellular processes > CD molecules
- KEGG Orthology (KO) > Brite Hierarchies > Protein families: signaling and cellular processes > Lectins
- Membrane trafficking > Endocytosis > Phagocytosis > C-lectin receptors
- Pattern recognition receptors > Membrane-bound pattern recognition receptors > C-type lectin receptors
- Cell adhesion molecules > Lectins > Selectins and C-type lectins
- CD molecules > Proteins
- Lectins > C-Type lectins > Asialoglycoprotein and DC receptors

Genes in model organisms:
- Homo sapiens (human): CLEC4M, CD209
- Mus musculus (house mouse): Cd209c, Cd209d, Cd209e, Cd209a, Cd209f, Cd209b, Cd209g
- Rattus norvegicus (rat): Cd209fl1, Cd209a, Clec4m, Cd209cl2, Cd209l1, Cd209d, Cd209e, Cd209f, Cd209al3, Cd209c

References:
- Curtis BM et al. Sequence and expression of a membrane-associated C-type lectin that exhibits CD4-independent binding of human immunodeficiency virus envelope glycoprotein gp120. Proc Natl Acad Sci U S A 89:8356-60 (1992) PMID:1518869
- Yokoyama-Kobayashi M et al. Selection of cDNAs encoding putative type II membrane proteins on the cell surface from a human full-length cDNA bank. Gene 228:161-7 (1999) doi:10.1016/S0378-1119(99)00004-9
- Zhou T et al. DC-SIGN and immunoregulation. Cell Mol Immunol 3:279-83 (2006)
- Geijtenbeek TB et al. DC-SIGN, a dendritic cell-specific HIV-1-binding protein that enhances trans-infection of T cells. Cell 100:587-97 (2000) doi:10.1016/S0092-8674(00)80694-7
